Organism: Rattus norvegicus
Source: PhosphoSitePlus regulatory sites

Modified sites with a known effect (4):
- T945 phosphorylation: GGGFLPMtPMAAAPE | function: molecular association, regulation | note: T945 phosphorylation reduces IP3 binding affiinity and Ca2+ release is reduced. | PMID 22878752
- S1589 phosphorylation: RNAARRDsVLAASRD | function: activity, induced; receptor inactivation, altered | note: Mutation of site to Glu enhanced, while mutation to Ala inhibited, calcium release through IP3R1.; increases the open probability of the IP3R receptor Ca(2+) channel | PMID 12167631; 15308649
- S1756 phosphorylation: RPSGRREsLTSFGNG | function: activity, induced; receptor inactivation, altered | note: Mutation of site to Glu enhanced, while mutation to Ala inhibited, calcium release through IP3R1.; increases the open probability of the IP3R receptor Ca(2+) channel | PMID 12167631; 15308649
- S2682 phosphorylation: FPRMRAMsLVSSDSE | function: activity, inhibited | note: staurosporin-induced caspase-3 activation was enhanced in cells expressing S2682A mutant IP3R1. | PMID 16332683

Protein: Itpr1 (inositol 1,4,5-trisphosphate receptor, type 1)
Protein type: Channel, calcium; Channel, ligand-gated; Membrane protein, integral; Membrane protein, multi-pass
UniProt: P29994
